An enzyme class
Reactions measured:
- Coenzyme A + Citrate <-> H2O + Acetyl-CoA + Oxaloacetate
- Coenzyme A + Homocitrate <-> H2O + Acetyl-CoA + 2-Oxoglutarate
- H2O + Acetyl-CoA + 3-Oxoadipate <-> Coenzyme A + 3-Hydroxy-3-carboxymethyl adipic acid

EC 2.3.3.14, homocitrate synthase (SABIO-RK enzyme)
Other names: acetyl-CoA:2-oxoglutarate C-acetyltransferase (thioester-hydrolysing, carboxymethyl forming); 2-hydroxybutane-1,2,4-tricarboxylate 2-oxoglutarate-lyase (CoA-acetylating); acetyl-coenzyme A:2-ketoglutarate C-acetyl transferase; homocitrate synthetase; HCS
Class: Transferases > Acyltransferases > Acyl groups converted into alkyl on transfer